L-arginine biosynthesis in Salmonella paratyphi A (strain ATCC 9150 / SARB42)

Class: Amino-acid biosynthesis

Regulator: Arginine repressor, gene argR (SPA3227), UniProt Q5PJU3
  Location: Cytoplasm
  Function: Regulates arginine biosynthesis genes.

Sub-pathway: L-ornithine from N(2)-acetyl-L-ornithine (linear)
Step 1 of 1: Acetylornithine deacetylase, gene argE (SPA3958), UniProt Q5PK76, EC 3.5.1.16
  N(2)-acetyl-L-ornithine + H2O = L-ornithine + acetate [RHEA:15941]
  Cofactors: Zn(2+), Co(2+), glutathione
  Location: Cytoplasm
  Function: Catalyzes the hydrolysis of the amide bond of N(2)-acetylated L-amino acids. Cleaves the acetyl group from N-acetyl-L-ornithine to form L-ornithine, an intermediate in L-arginine biosynthesis pathway, and a branchpoint in the synthesis of polyamines.
  Evidence for the pathway: by sequence model

Sub-pathway: L-arginine from L-ornithine and carbamoyl phosphate
Step 3 of 3: Argininosuccinate lyase, gene argH (SPA3961), UniProt Q5PK73, EC 4.3.2.1
  2-(N(omega)-L-arginino)succinate = fumarate + L-arginine [RHEA:24020]
  Location: Cytoplasm
  Evidence for the pathway: by sequence model

Sub-pathway: N(2)-acetyl-L-ornithine from L-glutamate
Step 2 of 4: Acetylglutamate kinase, gene argB (SPA3960), UniProt Q5PK74, EC 2.7.2.8
  N-acetyl-L-glutamate + ATP = N-acetyl-L-glutamyl 5-phosphate + ADP [RHEA:14629]
  Location: Cytoplasm
  Evidence for the pathway: by sequence model
Step 3 of 4: N-acetyl-gamma-glutamyl-phosphate reductase, gene argC (SPA3959), UniProt Q5PK75, EC 1.2.1.38
  N-acetyl-L-glutamate 5-semialdehyde + phosphate + NADP(+) = N-acetyl-L-glutamyl 5-phosphate + NADPH + H(+) [RHEA:21588]
  Location: Cytoplasm
  Evidence for the pathway: by sequence model
